MNXR180337: TR_met1168_c_g

Reaction: UDP-beta-L-arabinopyranose (MNXM1108369) [side 1] = UDP-beta-L-arabinopyranose (MNXM1108369) [side 2]
Mass and charge balanced. Transport between compartments.

The same reaction in each source database:
- ModelSEED rxn33555 (TR_met1168_c_g): UDP-L-arabinose [inside] = UDP-L-arabinose [outside]
